Organism: Plasmodium falciparum (isolate 3D7)

Member: Triosephosphate isomerase, gene TPI, UniProt Q7KQM0, EC 5.3.1.1
  D-glyceraldehyde 3-phosphate => dihydroxyacetone phosphate [RHEA:18585]
  Function: Catalyzes the interconversion of glyceraldehyde 3-phosphate and dihydroxyacetone phosphate in the glycolytic and gluconeogenic pathways.
  Evidence for the pathway: by similarity

Pathway: gluconeogenesis (carbohydrate biosynthesis) in Plasmodium falciparum (isolate 3D7).
